Curated chemical-gene interactions, Comparative Toxicogenomics Database
Organism: Xenopus laevis

The compound binds to protein:
- AR (PMID 17021048)

Interactions in context:
- the compound inhibits the reaction [Corticosterone results in increased expression of ARID3A.S mRNA] (PMID 29628076)
- the compound inhibits the reaction [Corticosterone results in increased expression of ATP1B2 mRNA] (PMID 29628076)
- the compound inhibits the reaction [Corticosterone results in increased expression of ETHE1.L mRNA] (PMID 29628076)
- the compound inhibits the reaction [Corticosterone results in increased expression of HIGD1A.L mRNA] (PMID 29628076)
- the compound inhibits the reaction [Corticosterone results in increased expression of HIGD1A.S mRNA] (PMID 29628076)
- the compound inhibits the reaction [Corticosterone results in increased expression of PCK1.L mRNA] (PMID 29628076)

Compound: Mifepristone (MeSH D015735)
